Relations of Homo sapiens HS3ST3A1 in Comparative Toxicogenomics Database, through Pathway Commons
Gene-to-gene relations here were derived automatically, often by joining two papers through a shared chemical. They need not mean that one gene acts on the other.

HS3ST3A1 has its expression controlled by NOG [PMID 27188386].
HS3ST3A1 is affected by 17beta-estradiol [PMID 31614463]; CGP 52608 [PMID 28238834]; N(alpha)-methyl-L-tryptophan [PMID 31054353]; S-(1,2-dichlorovinyl)-L-cysteine [PMID 35811015]; Selenium [PMID 19244175]; all-trans-retinoic acid [PMID 33167477]; benzo[a]pyrene [PMID 17879257, 22300585, 27901495]; benzo[a]pyrene diol epoxide I [PMID 20382639]; bisphenol A [PMID 31601247]; calcitriol [PMID 16002434]; cisplatin [PMID 19561079]; dorsomorphin [PMID 27188386]; lead(0) [PMID 31636367]; lipopolysaccharide [PMID 35811015]; mercury dibromide [PMID 26272509, 27188386]; mono(2-ethylhexyl) phthalate [PMID 36695872]; nickel atom [PMID 25583101]; sunitinib [PMID 31533062]; tert-butyl hydroperoxide [PMID 15336504]; trichostatin A [PMID 24935251, 26272509, 27188386]; urethane [PMID 28818685]; valproic acid [PMID 19101580, 23179753, 26272509, 27188386, 28001369, 29154799]; zoledronic acid [PMID 24714768].
HS3ST3A1 is in a complex with RORA.